Protein: TRIM63 (tripartite motif containing 63)
Species: Homo sapiens
Database: PhosphoSitePlus regulatory sites
Protein type: EC 6.3.2.-; EC 6.3.2.19; Ligase; UBIQUITIN LIGASE; Ubiquitin conjugating system; Ubiquitin ligase
UniProt: Q969Q1

Modified sites with a known effect (1):
- K238 sumoylation: ITQEQEKkLSFIEAL | function: intracellular localization | note: translocation to nucleus | PMID 29868881
